Organism: Homo sapiens
Source: DisGeNet, disease

Members (4):
1. EHHADH, GPX3, SLC2A2, SLC34A1

Category: Adult Fanconi syndrome